Jsrp1 (MGI:MGI:1916700)
Organism: Mus musculus
Type: Gene Ontology causal activity model

Annotated activities:
- Jsrp1 acts causally upstream of or within protein localization to membrane [mutant phenotype: PMID 16638807]
- Jsrp1 acts causally upstream of or within striated muscle contraction [sequence similarity: PMID 12871958]
- Jsrp1 acts causally upstream of or within regulation of ryanodine-sensitive calcium-release channel activity [mutant phenotype: PMID 16638807]
- Jsrp1 has protein binding [physical interaction: PMID 16638807]
Other statements:
- Jsrp1 (located in sarcoplasmic reticulum) [direct assay: PMID 12871958]